Organism: Homo sapiens
EC: 3.6.5.3
Location: Cytoplasmic
General function: Involved in GTPase activity
Specific function: eIF-2 functions in the early steps of protein synthesis by forming a ternary complex with GTP and initiator tRNA. This complex binds to a 40S ribosomal subunit, followed by mRNA binding to form a 43S preinitiation complex. Junction of the 60S ribosomal subunit to form the 80S initiation complex is preceded by hydrolysis of the GTP bound to eIF-2 and release of an eIF-2-GDP binary complex. In order for eIF-2 to recycle and catalyze another round of initiation, the GDP bound to eIF-2 must exchange with GTP by way of a reaction catalyzed by eIF-2B
Domains: GTP_EFTU (PF00009), GTP_EFTU_D2 (PF03144), eIF2_C (PF09173)

Associated metabolites
Guanosine triphosphate

Gene Ontology
Function: gtpase activity; gtp binding; guanyl ribonucleotide binding; guanyl nucleotide binding; nucleoside-triphosphatase activity; nucleotide binding; binding; purine nucleotide binding; pyrophosphatase activity; catalytic activity; hydrolase activity; hydrolase activity, acting on acid anhydrides, in phosphorus-containing anhydrides; hydrolase activity, acting on acid anhydrides

References
PMID 15489334, PMID 19413330, PMID 16541075, PMID 16201836, PMID 9736774

Protein: Eukaryotic translation initiation factor 2 subunit 3-like protein (gene EIF2S3L, UniProt Q2VIR3, HMDBP08452); also called Eukaryotic translation initiation factor 2 subunit gamma A, eIF-2-gamma A, eIF-2gA